Reaction: 3 malonyl-CoA + Acetyl-[pcp] + 6 NADPH = 3 CO2 + 6 NADP(+) + 3 CoA + Octanoyl-ACP (n-C8:0ACP) + 3 H2O
Not balanced or not checked.

The same reaction in each source database:
- BiGG: 3 CO2 CO2 + 3 Coenzyme A + 3 H2O H2O + 6 Nicotinamide adenine dinucleotide phosphate + Octanoyl-ACP (n-C8:0ACP) = Acetyl-ACP + 9 H+ + 3 Malonyl CoA C24H33N7O19P3S + 6 Nicotinamide adenine dinucleotide phosphate - reduced

Names: Fatty acid biosynthesis (n-C8:0ACP), lumped reaction

Source identifiers: BiGG FAS80ACP_L
MetaNetX MNXR99412
